Zur regulon
Nakamurella multipartita DSM 44233, RegPrecise 3

Biological process: Zinc homeostasis
Effector: Zinc ion, (Zn2+)
Regulator family: FUR
Regulator locus tag: Namu_0066
Regulog: Zur - Frankineae/Propionibacterineae/Pseudonocardiaceae
Regulator type: Transcription factor
Regulation mode: repressor
Size: 5 genes in 3 operons
Method: comparative genomics reconstruction; positions are relative to the first gene's start codon

Regulated operons:
Operon rpmB2
  Site: AACGAGACCGATTCTCAGT at -126 (score 4.9)
  rpmB2 (Namu_3856): LSU ribosomal protein L28p
Operon Namu_1072-znuA2-Namu_1070
  Site: AACGAGAACCGTTCTCAGT at -27 (score 5.5)
  Namu_1072: Quinoprotein amine dehydrogenase, beta chain-like
  znuA2 (Namu_1071): Zinc ABC transporter, periplasmic-binding protein ZnuA
  Namu_1070: Quinoprotein amine dehydrogenase, beta chain-like
Operon rpmG2
  Site: ACTGAGAATCGGTCTCGTT at -43 (score 4.9)
  rpmG2 (Namu_3855): LSU ribosomal protein L33p
